MNXR182919: Nucleoside:purine(pyrimidine) deoxy-D-ribosyltransferase

Reaction: Thymine + Deoxynucleoside = thymidine + nucleobase
Not balanced or not checked.
Compounds:
- Thymine (MNXM1369303; seedM:cpd00151), C5H6N2O2, charge 0, SMILES CC1C=NC(=O)NC1=O
- Deoxynucleoside (MNXM734512; seedM:cpd01529), C5H9O3*, charge 0, SMILES [*][C@H]1C[C@H](O)[C@@H](CO)O1
- thymidine (MNXM420; chebi:17748), C10H14N2O5, charge 0, SMILES CC1=CN([C@H]2C[C@H](O)[C@@H](CO)O2)C(=O)NC1=O
- nucleobase (MNXM65016; chebi:18282)

The same reaction in each source database:
- ModelSEED rxn39363 (Nucleoside:purine(pyrimidine) deoxy-D-ribosyltransferase): Thymidine + Base = Thymine + Deoxynucleoside
